Pathway: thiamine diphosphate biosynthesis
Organism: Gillisella ampelina (strain ATCC BAA-846 / DSM 112012 / S4) (Agrobacterium vitis)

Class: Cofactor biosynthesis

Member: Phosphomethylpyrimidine synthase, gene thiC (Avi_5917), UniProt B9K253, EC 4.1.99.17
  5-amino-1-(5-phospho-beta-D-ribosyl)imidazole + S-adenosyl-L-methionine = 4-amino-2-methyl-5-(phosphooxymethyl)pyrimidine + CO + 5'-deoxyadenosine + formate + L-methionine + 3 H(+) [RHEA:24840]
  Cofactors: [4Fe-4S] cluster
  Function: Catalyzes the synthesis of the hydroxymethylpyrimidine phosphate (HMP-P) moiety of thiamine from aminoimidazole ribotide (AIR) in a radical S-adenosyl-L-methionine (SAM)-dependent reaction.
  Evidence for the pathway: by sequence model
Member: Thiazole synthase, gene thiG (Avi_5920), UniProt B9K256, EC 2.8.1.10
  [ThiS sulfur-carrier protein]-C-terminal-Gly-aminoethanethioate + 2-iminoacetate + 1-deoxy-D-xylulose 5-phosphate = [ThiS sulfur-carrier protein]-C-terminal Gly-Gly + 2-[(2R,5Z)-2-carboxy-4-methylthiazol-5(2H)-ylidene]ethyl phosphate + 2 H2O + H(+) [RHEA:26297]
  Location: Cytoplasm
  Function: Catalyzes the rearrangement of 1-deoxy-D-xylulose 5-phosphate (DXP) to produce the thiazole phosphate moiety of thiamine. Sulfur is provided by the thiocarboxylate moiety of the carrier protein ThiS. In vitro, sulfur can be provided by H(2)S.
  Evidence for the pathway: by sequence model
